Reaction: 5,10-Methylenetetrahydrofolate + dUMP <-> dTMP + Dihydrofolate (SABIO-RK) (part 2 of 3)

Lactobacillus casei: thymidylate synthase (EC 2.1.1.45), thyA (P00469). Source: Replacement set mutagenesis of the four phosphate-binding arginine residues of thymidylate synthase (PMID 10964985).
  5,10-Methylenetetrahydrofolate + dUMP => dTMP + Dihydrofolate; recombinant; pH 7.4, 25 °C; concentration(dUMP) 0 to 0.0001 M, Km(5,10-Methylenetetrahydrofolate) 2e-05 M, kcat/Km(5,10-Methylenetetrahydrofolate) 3.1e+05 ± 5e+04 M^-1 s^-1, Km(dUMP) 2.8e-06 ± 2e-07 M, concentration(unknown compound) 0 to 5e-06 M, kcat/Km(dUMP) 2.15e+06 ± 2.5e+05 M^-1 s^-1, concentration(5,10-Methylenetetrahydrofolate) 0 to 0.0005 M, kcat 6.15 ± 1.05 s^-1
  5,10-Methylenetetrahydrofolate + dUMP => dTMP + Dihydrofolate; concentration(Enzyme) 0 to 5e-06 M, concentration(5,10-Methylenetetrahydrofolate) 0 to 0.0005 M, kcat/Km(5,10-Methylenetetrahydrofolate) 400 M^-1 s^-1, concentration(dUMP) 0 to 0.015 M, Km(5,10-Methylenetetrahydrofolate) 0.000558 M, kcat 0.21 s^-1, Km(dUMP) 5.2e-05 M, kcat/Km(dUMP) 4000 M^-1 s^-1
  dUMP + 5,10-Methylenetetrahydrofolate => Dihydrofolate + dTMP; kcat/Km(dUMP) 1.3e+04 M^-1 s^-1, concentration(Enzyme) 0 to 5e-06 M, concentration(5,10-Methylenetetrahydrofolate) 0 to 0.0005 M, concentration(dUMP) 0 to 0.015 M, Km(5,10-Methylenetetrahydrofolate) 0.00031 M, kcat 0.12 s^-1, kcat/Km(5,10-Methylenetetrahydrofolate) 400 M^-1 s^-1, Km(dUMP) 9e-06 M
  5,10-Methylenetetrahydrofolate + dUMP => Dihydrofolate + dTMP; concentration(Enzyme) 0 to 5e-06 M, Km(5,10-Methylenetetrahydrofolate) 0.000152 M, kcat/Km(5,10-Methylenetetrahydrofolate) 1600 M^-1 s^-1, kcat 0.25 s^-1, concentration(dUMP) 0 to 0.015 M, Km(dUMP) 5.1e-05 M, kcat/Km(dUMP) 4900 M^-1 s^-1, concentration(5,10-Methylenetetrahydrofolate) 0 to 0.0005 M
  5,10-Methylenetetrahydrofolate + dUMP => Dihydrofolate + dTMP; concentration(Enzyme) 0 to 5e-06 M, kcat 0.12 s^-1, kcat/Km(5,10-Methylenetetrahydrofolate) 300 M^-1 s^-1, concentration(dUMP) 0 to 0.015 M, Km(dUMP) 2.9e-05 M, kcat/Km(dUMP) 4100 M^-1 s^-1, concentration(5,10-Methylenetetrahydrofolate) 0 to 0.0005 M, Km(5,10-Methylenetetrahydrofolate) 0.000444 M
  5,10-Methylenetetrahydrofolate + dUMP => dTMP + Dihydrofolate; kcat/Km(5,10-Methylenetetrahydrofolate) 300 M^-1 s^-1, concentration(5,10-Methylenetetrahydrofolate) 0 to 0.0005 M, Km(5,10-Methylenetetrahydrofolate) 0.000473 M, concentration(dUMP) 0 to 0.015 M, kcat/Km(dUMP) 4400 M^-1 s^-1, Km(dUMP) 2.7e-05 M, concentration(Enzyme) 0 to 5e-06 M, kcat 0.12 s^-1
  5,10-Methylenetetrahydrofolate + dUMP => dTMP + Dihydrofolate; kcat/Km(5,10-Methylenetetrahydrofolate) 900 M^-1 s^-1, Km(dUMP) 3.1e-05 M, concentration(Enzyme) 0 to 5e-06 M, kcat/Km(dUMP) 6500 M^-1 s^-1, concentration(dUMP) 0 to 0.015 M, Km(5,10-Methylenetetrahydrofolate) 0.00022 M, kcat 0.2 s^-1, concentration(5,10-Methylenetetrahydrofolate) 0 to 0.0005 M
  dUMP + 5,10-Methylenetetrahydrofolate => dTMP + Dihydrofolate; concentration(dUMP) 0 to 0.015 M, concentration(Enzyme) 0 to 5e-06 M, Km(dUMP) 2e-05 M, Km(5,10-Methylenetetrahydrofolate) 0.000358 M, concentration(5,10-Methylenetetrahydrofolate) 0 to 0.0005 M, kcat/Km(dUMP) 8000 M^-1 s^-1, kcat/Km(5,10-Methylenetetrahydrofolate) 400 M^-1 s^-1, kcat 0.16 s^-1
  dUMP + 5,10-Methylenetetrahydrofolate => dTMP + Dihydrofolate; kcat 0.11 s^-1, kcat/Km(dUMP) 4100 M^-1 s^-1, concentration(Enzyme) 0 to 5e-06 M, concentration(dUMP) 0 to 0.015 M, kcat/Km(5,10-Methylenetetrahydrofolate) 100 M^-1 s^-1, Km(5,10-Methylenetetrahydrofolate) 0.000786 M, Km(dUMP) 2.7e-05 M, concentration(5,10-Methylenetetrahydrofolate) 0 to 0.0005 M
  dUMP + 5,10-Methylenetetrahydrofolate => dTMP + Dihydrofolate; concentration(dUMP) 0 to 0.015 M, kcat/Km(dUMP) 3000 M^-1 s^-1, concentration(Enzyme) 0 to 5e-06 M, Km(dUMP) 2e-05 M, concentration(5,10-Methylenetetrahydrofolate) 0 to 0.0005 M, kcat/Km(5,10-Methylenetetrahydrofolate) 200 M^-1 s^-1, Km(5,10-Methylenetetrahydrofolate) 0.000387 M, kcat 0.06 s^-1
  dUMP + 5,10-Methylenetetrahydrofolate => dTMP + Dihydrofolate; concentration(Enzyme) 0 to 5e-06 M, concentration(dUMP) 0 to 0.015 M, Km(dUMP) 3.5e-05 M, kcat/Km(dUMP) 1100 M^-1 s^-1, kcat/Km(5,10-Methylenetetrahydrofolate) 100 M^-1 s^-1, Km(5,10-Methylenetetrahydrofolate) 0.00079 M, kcat 0.04 s^-1, concentration(5,10-Methylenetetrahydrofolate) 0 to 0.0005 M
  5,10-Methylenetetrahydrofolate + dUMP => dTMP + Dihydrofolate; concentration(dUMP) 0 to 0.015 M, Km(dUMP) 2.2e-05 M, concentration(5,10-Methylenetetrahydrofolate) 0 to 0.0005 M, concentration(Enzyme) 0 to 5e-06 M, Km(5,10-Methylenetetrahydrofolate) 0.000221 M, kcat/Km(5,10-Methylenetetrahydrofolate) 2400 M^-1 s^-1, kcat/Km(dUMP) 2.4e+04 M^-1 s^-1, kcat 0.53 s^-1
  dUMP + 5,10-Methylenetetrahydrofolate => Dihydrofolate + dTMP; concentration(dUMP) 0 to 0.015 M, kcat/Km(5,10-Methylenetetrahydrofolate) 700 M^-1 s^-1, kcat/Km(dUMP) 1.1e+04 M^-1 s^-1, Km(dUMP) 1.9e-05 M, Km(5,10-Methylenetetrahydrofolate) 0.000284 M, concentration(5,10-Methylenetetrahydrofolate) 0 to 0.0005 M, concentration(Enzyme) 0 to 5e-06 M, kcat 0.2 s^-1
  dUMP + 5,10-Methylenetetrahydrofolate => Dihydrofolate + dTMP; Km(5,10-Methylenetetrahydrofolate) 0.000422 M, kcat 0.27 s^-1, Km(dUMP) 3.2e-05 M, concentration(Enzyme) 0 to 5e-06 M, concentration(5,10-Methylenetetrahydrofolate) 0 to 0.0005 M, concentration(dUMP) 0 to 0.015 M, kcat/Km(5,10-Methylenetetrahydrofolate) 600 M^-1 s^-1, kcat/Km(dUMP) 8400 M^-1 s^-1
  dUMP + 5,10-Methylenetetrahydrofolate => Dihydrofolate + dTMP; Km(dUMP) 5e-06 M, kcat/Km(5,10-Methylenetetrahydrofolate) 400 M^-1 s^-1, Km(5,10-Methylenetetrahydrofolate) 0.000423 M, concentration(5,10-Methylenetetrahydrofolate) 0 to 0.0005 M, kcat/Km(dUMP) 3e+04 M^-1 s^-1, concentration(dUMP) 0 to 0.015 M, concentration(Enzyme) 0 to 5e-06 M, kcat 0.15 s^-1
  5,10-Methylenetetrahydrofolate + dUMP => Dihydrofolate + dTMP; Km(5,10-Methylenetetrahydrofolate) 0.00041 M, concentration(dUMP) 0 to 0.015 M, Km(dUMP) 0.0055 M, concentration(5,10-Methylenetetrahydrofolate) 0 to 0.0005 M, concentration(Enzyme) 0 to 5e-06 M, kcat 2.4 s^-1, kcat/Km(dUMP) 440 M^-1 s^-1, kcat/Km(5,10-Methylenetetrahydrofolate) 5900 M^-1 s^-1
  5,10-Methylenetetrahydrofolate + dUMP => Dihydrofolate + dTMP; kcat/Km(dUMP) 790 M^-1 s^-1, concentration(Enzyme) 0 to 5e-06 M, Km(dUMP) 0.0039 M, Km(5,10-Methylenetetrahydrofolate) 0.00022 M, kcat 3.1 s^-1, concentration(5,10-Methylenetetrahydrofolate) 0 to 0.0005 M, kcat/Km(5,10-Methylenetetrahydrofolate) 1.41e+04 M^-1 s^-1, concentration(dUMP) 0 to 0.015 M
  dUMP + 5,10-Methylenetetrahydrofolate => dTMP + Dihydrofolate; concentration(dUMP) 0 to 0.015 M, concentration(Enzyme) 0 to 5e-06 M, kcat/Km(dUMP) 6.154e+04 M^-1 s^-1, Km(5,10-Methylenetetrahydrofolate) 6e-05 M, Km(dUMP) 0.00013 M, kcat 8 s^-1, kcat/Km(5,10-Methylenetetrahydrofolate) 1.333e+05 M^-1 s^-1, concentration(5,10-Methylenetetrahydrofolate) 0 to 0.0005 M
  5,10-Methylenetetrahydrofolate + dUMP => Dihydrofolate + dTMP; concentration(dUMP) 0 to 0.015 M, Km(dUMP) 0.0045 M, kcat/Km(5,10-Methylenetetrahydrofolate) 7100 M^-1 s^-1, concentration(Enzyme) 0 to 5e-06 M, concentration(5,10-Methylenetetrahydrofolate) 0 to 0.0005 M, kcat 2.2 s^-1, kcat/Km(dUMP) 490 M^-1 s^-1, Km(5,10-Methylenetetrahydrofolate) 0.00031 M
  dUMP + 5,10-Methylenetetrahydrofolate => Dihydrofolate + dTMP; Km(5,10-Methylenetetrahydrofolate) 1e-05 M, concentration(Enzyme) 0 to 5e-06 M, kcat/Km(5,10-Methylenetetrahydrofolate) 4.8e+05 M^-1 s^-1, kcat 4.8 s^-1, Km(dUMP) 6.8e-06 M, concentration(5,10-Methylenetetrahydrofolate) 0 to 0.0005 M, concentration(dUMP) 0 to 0.015 M, kcat/Km(dUMP) 7.1e+05 M^-1 s^-1
  dUMP + 5,10-Methylenetetrahydrofolate => Dihydrofolate + dTMP; Km(dUMP) 5.5e-06 M, concentration(dUMP) 0 to 0.015 M, kcat/Km(5,10-Methylenetetrahydrofolate) 7.3e+04 M^-1 s^-1, kcat 2.6 s^-1, concentration(5,10-Methylenetetrahydrofolate) 0 to 0.0005 M, concentration(Enzyme) 0 to 5e-06 M, kcat/Km(dUMP) 4.7e+05 M^-1 s^-1, Km(5,10-Methylenetetrahydrofolate) 2.6e-05 M
  5,10-Methylenetetrahydrofolate + dUMP => dTMP + Dihydrofolate; kcat/Km(5,10-Methylenetetrahydrofolate) 5.7e+04 M^-1 s^-1, Km(dUMP) 2.8e-06 M, concentration(Enzyme) 0 to 5e-06 M, kcat 1.9 s^-1, concentration(dUMP) 0 to 0.015 M, kcat/Km(dUMP) 6.8e+05 M^-1 s^-1, Km(5,10-Methylenetetrahydrofolate) 3.7e-05 M, concentration(5,10-Methylenetetrahydrofolate) 0 to 0.0005 M
  5,10-Methylenetetrahydrofolate + dUMP => Dihydrofolate + dTMP; concentration(5,10-Methylenetetrahydrofolate) 0 to 0.0005 M, kcat/Km(dUMP) 1.3e+05 M^-1 s^-1, concentration(Enzyme) 0 to 5e-06 M, concentration(dUMP) 0 to 0.015 M, kcat 2.5 s^-1, Km(5,10-Methylenetetrahydrofolate) 1.3e-05 M, Km(dUMP) 2e-05 M, kcat/Km(5,10-Methylenetetrahydrofolate) 1.9e+05 M^-1 s^-1
  dUMP + 5,10-Methylenetetrahydrofolate => dTMP + Dihydrofolate; concentration(dUMP) 0.015 M, concentration(5,10-Methylenetetrahydrofolate) 0.0005 M, kcat 1.4 s^-1, concentration(Enzyme) 5e-06 M, kcat/Km(5,10-Methylenetetrahydrofolate) 3.2e+04 M^-1 s^-1, Km(dUMP) 2.7e-06 M, kcat/Km(dUMP) 5.2e+05 M^-1 s^-1, Km(5,10-Methylenetetrahydrofolate) 3.1e-05 M
  dUMP + 5,10-Methylenetetrahydrofolate => Dihydrofolate + dTMP; concentration(Enzyme) 0 to 5e-06 M, kcat 3.2 s^-1, concentration(5,10-Methylenetetrahydrofolate) 0 to 0.0005 M, kcat/Km(dUMP) 7.6e+05 M^-1 s^-1, Km(5,10-Methylenetetrahydrofolate) 2.8e-05 M, Km(dUMP) 4.2e-06 M, concentration(dUMP) 0 to 0.015 M, kcat/Km(5,10-Methylenetetrahydrofolate) 1.4e+05 M^-1 s^-1
  5,10-Methylenetetrahydrofolate + dUMP => Dihydrofolate + dTMP; kcat/Km(5,10-Methylenetetrahydrofolate) 4e+04 M^-1 s^-1, Km(5,10-Methylenetetrahydrofolate) 4.8e-05 M, Km(dUMP) 9.1e-06 M, concentration(dUMP) 0 to 0.015 M, kcat/Km(dUMP) 2.9e+05 M^-1 s^-1, kcat 2.6 s^-1, concentration(Enzyme) 0 to 5e-06 M, concentration(5,10-Methylenetetrahydrofolate) 0 to 0.0005 M
  dUMP + 5,10-Methylenetetrahydrofolate => dTMP + Dihydrofolate; concentration(5,10-Methylenetetrahydrofolate) 0 to 0.0005 M, kcat/Km(5,10-Methylenetetrahydrofolate) 1.5e+05 M^-1 s^-1, kcat 3.2 s^-1, concentration(Enzyme) 0 to 5e-06 M, Km(5,10-Methylenetetrahydrofolate) 2.1e-05 M, concentration(dUMP) 0 to 0.015 M, Km(dUMP) 8e-06 M, kcat/Km(dUMP) 4e+05 M^-1 s^-1
  5,10-Methylenetetrahydrofolate + dUMP => dTMP + Dihydrofolate; concentration(Enzyme) 0 to 5e-06 M, concentration(5,10-Methylenetetrahydrofolate) 0 to 0.0005 M, Km(dUMP) 5.8e-06 M, kcat 2.3 s^-1, concentration(dUMP) 0 to 0.015 M, kcat/Km(5,10-Methylenetetrahydrofolate) 3.3e+04 M^-1 s^-1, Km(5,10-Methylenetetrahydrofolate) 5.1e-05 M, kcat/Km(dUMP) 4e+05 M^-1 s^-1
  5,10-Methylenetetrahydrofolate + dUMP => Dihydrofolate + dTMP; kcat/Km(5,10-Methylenetetrahydrofolate) 5.1e+04 M^-1 s^-1, concentration(5,10-Methylenetetrahydrofolate) 0 to 0.0005 M, Km(dUMP) 6.6e-06 M, concentration(Enzyme) 0 to 5e-06 M, kcat 2.5 s^-1, concentration(dUMP) 0 to 0.015 M, kcat/Km(dUMP) 3.8e+05 M^-1 s^-1, Km(5,10-Methylenetetrahydrofolate) 3.5e-05 M
  5,10-Methylenetetrahydrofolate + dUMP => Dihydrofolate + dTMP; Km(dUMP) 9.8e-05 M, kcat/Km(dUMP) 20 M^-1 s^-1, kcat/Km(5,10-Methylenetetrahydrofolate) 5 M^-1 s^-1, Km(5,10-Methylenetetrahydrofolate) 0.000324 M, concentration(dUMP) 0 to 0.015 M, concentration(Enzyme) 0 to 5e-06 M, concentration(5,10-Methylenetetrahydrofolate) 0 to 0.0005 M, kcat 0.0016 s^-1
  5,10-Methylenetetrahydrofolate + dUMP => Dihydrofolate + dTMP; concentration(Enzyme) 0 to 5e-06 M, kcat 2.3 s^-1, Km(5,10-Methylenetetrahydrofolate) 2.7e-05 M, concentration(5,10-Methylenetetrahydrofolate) 0 to 0.0005 M, kcat/Km(5,10-Methylenetetrahydrofolate) 7e+04 M^-1 s^-1, kcat/Km(dUMP) 4.8e+05 M^-1 s^-1, Km(dUMP) 4.8e-06 M, concentration(dUMP) 0 to 0.015 M
  5,10-Methylenetetrahydrofolate + dUMP => dTMP + Dihydrofolate; concentration(5,10-Methylenetetrahydrofolate) 0 to 0.0005 M, kcat 2.3 s^-1, concentration(dUMP) 0 to 0.015 M, kcat/Km(dUMP) 3.1e+05 M^-1 s^-1, Km(dUMP) 7.4e-06 M, concentration(Enzyme) 0 to 5e-06 M, kcat/Km(5,10-Methylenetetrahydrofolate) 8.9e+04 M^-1 s^-1, Km(5,10-Methylenetetrahydrofolate) 1.9e-05 M
  5,10-Methylenetetrahydrofolate + dUMP => Dihydrofolate + dTMP; Km(5,10-Methylenetetrahydrofolate) 4.2e-05 M, concentration(dUMP) 0 to 0.015 M, kcat/Km(dUMP) 3e+05 M^-1 s^-1, kcat 1.9 s^-1, Km(dUMP) 6.3e-06 M, kcat/Km(5,10-Methylenetetrahydrofolate) 3.3e+04 M^-1 s^-1, concentration(5,10-Methylenetetrahydrofolate) 0 to 0.0005 M, concentration(Enzyme) 0 to 5e-06 M
  dUMP + 5,10-Methylenetetrahydrofolate => Dihydrofolate + dTMP; Km(dUMP) 5.5e-06 M, kcat/Km(dUMP) 4.7e+05 M^-1 s^-1, concentration(Enzyme) 0 to 5e-06 M, Km(5,10-Methylenetetrahydrofolate) 5.8e-05 M, kcat/Km(5,10-Methylenetetrahydrofolate) 4.8e+04 M^-1 s^-1, kcat 2.6 s^-1, concentration(5,10-Methylenetetrahydrofolate) 0 to 0.0005 M, concentration(dUMP) 0 to 0.015 M
  5,10-Methylenetetrahydrofolate + dUMP => dTMP + Dihydrofolate; concentration(Enzyme) 5e-06 M, kcat 0.005 s^-1, concentration(dUMP) 0 to 0.015 M, concentration(5,10-Methylenetetrahydrofolate) 0 to 0.0005 M
  dUMP + 5,10-Methylenetetrahydrofolate => dTMP + Dihydrofolate; concentration(5,10-Methylenetetrahydrofolate) 0 to 0.0005 M, concentration(Enzyme) 0 to 5e-06 M, concentration(dUMP) 0 to 0.015 M, kcat 0.00014 s^-1
  dUMP + 5,10-Methylenetetrahydrofolate => Dihydrofolate + dTMP; kcat 0.00045 s^-1, concentration(dUMP) 0 to 0.015 M, concentration(5,10-Methylenetetrahydrofolate) 0 to 0.0005 M, concentration(Enzyme) 0 to 5e-06 M
  5,10-Methylenetetrahydrofolate + dUMP => Dihydrofolate + dTMP; Km(5,10-Methylenetetrahydrofolate) 9.6e-05 M, kcat/Km(5,10-Methylenetetrahydrofolate) 1900 M^-1 s^-1, Km(dUMP) 0.0003 M, concentration(dUMP) 0 to 0.015 M, kcat/Km(dUMP) 6000 M^-1 s^-1, concentration(5,10-Methylenetetrahydrofolate) 0 to 0.0005 M, kcat 0.18 s^-1, concentration(Enzyme) 0 to 5e-06 M
  5,10-Methylenetetrahydrofolate + dUMP => dTMP + Dihydrofolate; kcat 0.001 s^-1, concentration(Enzyme) 0 to 5e-06 M, concentration(dUMP) 0 to 0.015 M, concentration(5,10-Methylenetetrahydrofolate) 0 to 0.0005 M
  dUMP + 5,10-Methylenetetrahydrofolate => dTMP + Dihydrofolate; concentration(dUMP) 0 to 0.015 M, kcat 0.0021 s^-1, concentration(Enzyme) 0 to 5e-06 M, concentration(5,10-Methylenetetrahydrofolate) 0 to 0.0005 M
  dUMP + 5,10-Methylenetetrahydrofolate => Dihydrofolate + dTMP; concentration(dUMP) 0 to 0.015 M, kcat 0.00071 s^-1, concentration(Enzyme) 0 to 5e-06 M, concentration(5,10-Methylenetetrahydrofolate) 0 to 0.0005 M
  5,10-Methylenetetrahydrofolate + dUMP => Dihydrofolate + dTMP; kcat 0.00085 s^-1, concentration(5,10-Methylenetetrahydrofolate) 0 to 0.0005 M, concentration(dUMP) 0 to 0.015 M, concentration(Enzyme) 0 to 5e-06 M
  5,10-Methylenetetrahydrofolate + dUMP => Dihydrofolate + dTMP; inhibited by Pyridoxal phosphate; concentration(Pyridoxal 5'-phosphate) 0 to 2.5e-05 M, Kd(Pyridoxal 5'-phosphate) 5e-07 M, concentration(Enzyme) 2.3e-06 M, Kd(dUMP) 2e-07 M, concentration(dUMP) 0 to 0.0005 M
  5,10-Methylenetetrahydrofolate + dUMP => dTMP + Dihydrofolate; concentration(5,10-Methylenetetrahydrofolate) 0 to 0.0005 M, concentration(dUMP) 0 to 0.015 M, kcat 0.00074 s^-1, concentration(Enzyme) 0 to 5e-06 M
  dUMP + 5,10-Methylenetetrahydrofolate => dTMP + Dihydrofolate; inhibited by Pyridoxal phosphate; concentration(Pyridoxal 5'-phosphate) 0 to 2.5e-05 M, concentration(dUMP) 0 to 0.0005 M, Kd(Pyridoxal 5'-phosphate) 8.8e-06 M, Kd(dUMP) 9.8e-06 M, concentration(Enzyme) 2.3e-06 M
  dUMP + 5,10-Methylenetetrahydrofolate => dTMP + Dihydrofolate; inhibited by Pyridoxal phosphate; concentration(Pyridoxal 5'-phosphate) 0 to 2.5e-05 M, concentration(dUMP) 0 to 0.0005 M, Kd(Pyridoxal 5'-phosphate) 7.3e-06 M, concentration(Enzyme) 2.3e-06 M, Kd(dUMP) 1.7e-05 M
  dUMP + 5,10-Methylenetetrahydrofolate => Dihydrofolate + dTMP; inhibited by Pyridoxal phosphate; Kd(Pyridoxal 5'-phosphate) 6.7e-06 M, Kd(dUMP) 2e-05 M, concentration(Pyridoxal 5'-phosphate) 0 to 2.5e-05 M, concentration(dUMP) 0 to 0.0005 M, concentration(Enzyme) 2.3e-06 M
  dUMP + 5,10-Methylenetetrahydrofolate => Dihydrofolate + dTMP; inhibited by Pyridoxal phosphate; concentration(dUMP) 0 to 0.0005 M, Kd(Pyridoxal 5'-phosphate) 6.3e-06 M, concentration(Enzyme) 2.3e-06 M, concentration(Pyridoxal 5'-phosphate) 0 to 2.5e-05 M, Kd(dUMP) 1.8e-05 M
  dUMP + 5,10-Methylenetetrahydrofolate => dTMP + Dihydrofolate; inhibited by Pyridoxal phosphate; concentration(Pyridoxal 5'-phosphate) 0 to 2.5e-05 M, concentration(dUMP) 0 to 0.0005 M, concentration(Enzyme) 2.3e-06 M, Kd(dUMP) 8.2e-06 M, Kd(Pyridoxal 5'-phosphate) 5.7e-06 M
  5,10-Methylenetetrahydrofolate + dUMP => dTMP + Dihydrofolate; inhibited by Pyridoxal phosphate; concentration(Pyridoxal 5'-phosphate) 0 to 2.5e-05 M, concentration(dUMP) 0 to 0.0005 M, Kd(Pyridoxal 5'-phosphate) 4e-06 M, Kd(dUMP) 5.6e-06 M, concentration(Enzyme) 2.3e-06 M
  5,10-Methylenetetrahydrofolate + dUMP => dTMP + Dihydrofolate; inhibited by Pyridoxal phosphate; Kd(dUMP) 1.4e-05 M, Kd(Pyridoxal 5'-phosphate) 5.1e-06 M, concentration(dUMP) 0 to 0.0005 M, concentration(Pyridoxal 5'-phosphate) 0 to 2.5e-05 M, concentration(Enzyme) 2.3e-06 M
  5,10-Methylenetetrahydrofolate + dUMP => Dihydrofolate + dTMP; inhibited by Pyridoxal phosphate; concentration(Enzyme) 2.3e-06 M, Kd(dUMP) 1.7e-05 M, Kd(Pyridoxal 5'-phosphate) 6.6e-06 M, concentration(Pyridoxal 5'-phosphate) 0 to 2.5e-05 M, concentration(dUMP) 0 to 0.0005 M
  5,10-Methylenetetrahydrofolate + dUMP => Dihydrofolate + dTMP; inhibited by Pyridoxal phosphate; concentration(Pyridoxal 5'-phosphate) 0 to 2.5e-05 M, Kd(Pyridoxal 5'-phosphate) 3.1e-06 M, concentration(Enzyme) 2.3e-06 M, Kd(dUMP) 5.5e-06 M, concentration(dUMP) 0 to 0.0005 M
  5,10-Methylenetetrahydrofolate + dUMP => dTMP + Dihydrofolate; inhibited by Pyridoxal phosphate; Kd(dUMP) 1.2e-05 M, concentration(dUMP) 0 to 0.0005 M, concentration(Pyridoxal 5'-phosphate) 0 to 2.5e-05 M, Kd(Pyridoxal 5'-phosphate) 3.6e-06 M, concentration(Enzyme) 2.3e-06 M
  5,10-Methylenetetrahydrofolate + dUMP => dTMP + Dihydrofolate; inhibited by Pyridoxal phosphate; Kd(dUMP) 1.6e-05 M, concentration(Pyridoxal 5'-phosphate) 0 to 2.5e-05 M, concentration(dUMP) 0 to 0.0005 M, concentration(Enzyme) 2.3e-06 M, Kd(Pyridoxal 5'-phosphate) 4.2e-06 M
  dUMP + 5,10-Methylenetetrahydrofolate => dTMP + Dihydrofolate; inhibited by Pyridoxal phosphate; Kd(Pyridoxal 5'-phosphate) 1.9e-06 M, concentration(dUMP) 0 to 0.0005 M, concentration(Enzyme) 2.3e-06 M, Kd(dUMP) 1.1e-05 M, concentration(Pyridoxal 5'-phosphate) 0 to 2.5e-05 M
  5,10-Methylenetetrahydrofolate + dUMP => dTMP + Dihydrofolate; inhibited by Pyridoxal phosphate; Kd(Pyridoxal 5'-phosphate) 2.7e-05 M, concentration(dUMP) 0 to 0.0005 M, Kd(dUMP) 3.8e-05 M, concentration(Pyridoxal 5'-phosphate) 0 to 2.5e-05 M, concentration(Enzyme) 2.3e-06 M
Lactobacillus casei: thymidylate synthase (EC 2.1.1.45), thyA (P00469). Source: Irreversible inhibition of thymidylate synthase by pyridoxine (B6) analogues (PMID 1284431).
  dUMP + 5,10-Methylenetetrahydrofolate => Dihydrofolate + dTMP; inhibited by 4',5-Dichloropyridoxine; rate law Irreversible Inhibition; pH 6.8, 25 °C; concentration(4',5-Dichloropyridoxine) 0.0001 to 0.0007 M, concentration(unknown compound) 6e-06 M, Ki(4',5-Dichloropyridoxine) 0.00044 M, rate const. 0.0009167 s^-1
  dUMP + 5,10-Methylenetetrahydrofolate => Dihydrofolate + dTMP; inhibited by 4',5-Dibromopyridoxine; rate law Irreversible Inhibition; pH 6.8, 25 °C; rate const. 0.002717 s^-1, concentration(unknown compound) 6e-06 M, concentration(4',5-Dibromopyridoxine) 5e-05 to 0.0003 M, Ki(4',5-Dibromopyridoxine) 0.00024 M
Lactobacillus casei: thymidylate synthase (EC 2.1.1.45), thyA (P00469). Source: Mutation of asparagine 229 to aspartate in thymidylate synthase converts the enzyme to a deoxycytidylate methylase (PMID 1606134).
  dUMP + 5,10-Methylenetetrahydrofolate => Dihydrofolate + dTMP; rate law Michaelis-Menten; recombinant; pH 7.4, 20 °C; kcat/Km(dUMP) 7.1e+05 M^-1 s^-1, concentration(dUMP) 0 to 5e-05 M, Km(dUMP) 5e-06 M, kcat 3.6 s^-1, concentration(5,10-Methylenetetrahydrofolate) 0.00015 M
  5,10-Methylenetetrahydrofolate + dUMP => Dihydrofolate + dTMP; rate law Michaelis-Menten; recombinant; pH 7.4, 20 °C; kcat/Km(5,10-Methylenetetrahydrofolate) 3.6e+05 M^-1 s^-1, concentration(dUMP) 0.00015 M, Km(5,10-Methylenetetrahydrofolate) 1e-05 M, concentration(5,10-Methylenetetrahydrofolate) 0 to 0.0001 M, kcat 3.6 s^-1
  dUMP + 5,10-Methylenetetrahydrofolate => dTMP + Dihydrofolate; kcat/Km(dUMP) 73 M^-1 s^-1, concentration(5,10-Methylenetetrahydrofolate) 0.00015 M, Km(dUMP) 5.04e-05 M, concentration(dUMP) 0 to 0.0005 M, kcat 0.0037 s^-1
  5,10-Methylenetetrahydrofolate + dUMP => dTMP + Dihydrofolate; concentration(5,10-Methylenetetrahydrofolate) 0 to 0.00035 M, kcat/Km(5,10-Methylenetetrahydrofolate) 10 M^-1 s^-1, kcat 0.0037 s^-1, Km(5,10-Methylenetetrahydrofolate) 3.54e-05 M, concentration(dUMP) 0.00015 M
  5,10-Methylenetetrahydrofolate + dUMP => dTMP + Dihydrofolate; inhibited by dCMP; rate law Inhibition; recombinant; pH 7.4, 20 °C; concentration(5,10-Methylenetetrahydrofolate) 0.00015 M, Ki(dCMP) 0.003 M, concentration(dUMP) 0.00015 M
Lactobacillus casei: thymidylate synthase (EC 2.1.1.45), thyA (P00469). Source: Complete replacement set of amino acids at the C-terminus of thymidylate synthase: quantitative structure-activity relationship of mutants of an enzyme (PMID 1627545).
  dUMP + 5,10-Methylenetetrahydrofolate => Dihydrofolate + dTMP; rate law Sequential ordered; recombinant; pH 7.4, 25 °C; Km(dUMP) 2.9e-06 M, kcat 5.5 s^-1, kcat/Km(dUMP) 1.9e+06 M^-1 s^-1, Km(5,10-Methylenetetrahydrofolate) 1.4e-05 M, kcat/Km(5,10-Methylenetetrahydrofolate) 4e+05 M^-1 s^-1, concentration(dUMP) 0 to 0.0001 M, concentration(5,10-Methylenetetrahydrofolate) 0 to 0.0003 M
  dUMP + 5,10-Methylenetetrahydrofolate => Dihydrofolate + dTMP; kcat/Km(5,10-Methylenetetrahydrofolate) 1.1e+05 M^-1 s^-1, concentration(5,10-Methylenetetrahydrofolate) 0 to 0.0003 M, concentration(dUMP) 0 to 0.0001 M, Km(5,10-Methylenetetrahydrofolate) 3.5e-05 M, Km(dUMP) 2.2e-06 M, kcat/Km(dUMP) 1.7e+06 M^-1 s^-1, kcat 3.8 s^-1
  5,10-Methylenetetrahydrofolate + dUMP => dTMP + Dihydrofolate; Km(dUMP) 1.7e-06 M, concentration(dUMP) 0 to 0.0001 M, kcat 1.3 s^-1, kcat/Km(5,10-Methylenetetrahydrofolate) 1.6e+04 M^-1 s^-1, concentration(5,10-Methylenetetrahydrofolate) 0 to 0.0003 M, Km(5,10-Methylenetetrahydrofolate) 8.4e-05 M, kcat/Km(dUMP) 8.1e+05 M^-1 s^-1
  dUMP + 5,10-Methylenetetrahydrofolate => Dihydrofolate + dTMP; concentration(dUMP) 0 to 0.0001 M, kcat/Km(dUMP) 5.9e+05 M^-1 s^-1, kcat 1.3 s^-1, concentration(5,10-Methylenetetrahydrofolate) 0 to 0.0003 M, Km(5,10-Methylenetetrahydrofolate) 6.5e-05 M, kcat/Km(5,10-Methylenetetrahydrofolate) 2e+04 M^-1 s^-1, Km(dUMP) 2.2e-06 M
  dUMP + 5,10-Methylenetetrahydrofolate => Dihydrofolate + dTMP; Km(5,10-Methylenetetrahydrofolate) 0.00014 M, kcat 1.2 s^-1, concentration(5,10-Methylenetetrahydrofolate) 0 to 0.0003 M, kcat/Km(5,10-Methylenetetrahydrofolate) 8100 M^-1 s^-1, concentration(dUMP) 0 to 0.0001 M, Km(dUMP) 3.5e-06 M, kcat/Km(dUMP) 3.4e+05 M^-1 s^-1
  dUMP + 5,10-Methylenetetrahydrofolate => dTMP + Dihydrofolate; concentration(5,10-Methylenetetrahydrofolate) 0 to 0.0003 M, Km(5,10-Methylenetetrahydrofolate) 7.7e-05 M, Km(dUMP) 1.6e-06 M, kcat 1.1 s^-1, concentration(dUMP) 0 to 0.0001 M, kcat/Km(5,10-Methylenetetrahydrofolate) 1.5e+04 M^-1 s^-1, kcat/Km(dUMP) 7.2e+05 M^-1 s^-1
  dUMP + 5,10-Methylenetetrahydrofolate => dTMP + Dihydrofolate; kcat/Km(dUMP) 6.9e+05 M^-1 s^-1, kcat/Km(5,10-Methylenetetrahydrofolate) 2200 M^-1 s^-1, kcat 0.81 s^-1, Km(5,10-Methylenetetrahydrofolate) 0.00037 M, concentration(5,10-Methylenetetrahydrofolate) 0 to 0.0003 M, Km(dUMP) 1.2e-06 M, concentration(dUMP) 0 to 0.0001 M
  dUMP + 5,10-Methylenetetrahydrofolate => dTMP + Dihydrofolate; kcat/Km(5,10-Methylenetetrahydrofolate) 5400 M^-1 s^-1, concentration(5,10-Methylenetetrahydrofolate) 0 to 0.0003 M, concentration(dUMP) 0 to 0.0001 M, kcat/Km(dUMP) 2.6e+05 M^-1 s^-1, Km(5,10-Methylenetetrahydrofolate) 0.00012 M, kcat 0.65 s^-1, Km(dUMP) 2.5e-06 M
  5,10-Methylenetetrahydrofolate + dUMP => Dihydrofolate + dTMP; Km(dUMP) 4.2e-06 M, kcat 0.6 s^-1, Km(5,10-Methylenetetrahydrofolate) 0.00057 M, kcat/Km(5,10-Methylenetetrahydrofolate) 1100 M^-1 s^-1, kcat/Km(dUMP) 1.4e+05 M^-1 s^-1, concentration(5,10-Methylenetetrahydrofolate) 0 to 0.0003 M, concentration(dUMP) 0 to 0.0001 M
  5,10-Methylenetetrahydrofolate + dUMP => Dihydrofolate + dTMP; concentration(5,10-Methylenetetrahydrofolate) 0 to 0.0003 M, Km(dUMP) 1.6e-06 M, kcat/Km(dUMP) 3.4e+05 M^-1 s^-1, kcat 0.55 s^-1, Km(5,10-Methylenetetrahydrofolate) 5e-05 M, kcat/Km(5,10-Methylenetetrahydrofolate) 1.1e+04 M^-1 s^-1, concentration(dUMP) 0 to 0.0001 M
  dUMP + 5,10-Methylenetetrahydrofolate => dTMP + Dihydrofolate; kcat/Km(dUMP) 3.2e+05 M^-1 s^-1, concentration(dUMP) 0 to 0.0001 M, kcat/Km(5,10-Methylenetetrahydrofolate) 3000 M^-1 s^-1, Km(5,10-Methylenetetrahydrofolate) 0.00018 M, kcat 0.54 s^-1, concentration(5,10-Methylenetetrahydrofolate) 0 to 0.0003 M, Km(dUMP) 1.7e-06 M
  5,10-Methylenetetrahydrofolate + dUMP => Dihydrofolate + dTMP; kcat/Km(dUMP) 2.7e+05 M^-1 s^-1, Km(dUMP) 1.4e-06 M, kcat 0.39 s^-1, concentration(5,10-Methylenetetrahydrofolate) 0 to 0.0003 M, kcat/Km(5,10-Methylenetetrahydrofolate) 2300 M^-1 s^-1, concentration(dUMP) 0 to 0.0001 M, Km(5,10-Methylenetetrahydrofolate) 0.00017 M
  dUMP + 5,10-Methylenetetrahydrofolate => Dihydrofolate + dTMP; kcat 0.32 s^-1, Km(5,10-Methylenetetrahydrofolate) 0.00028 M, concentration(5,10-Methylenetetrahydrofolate) 0 to 0.0003 M, kcat/Km(5,10-Methylenetetrahydrofolate) 1100 M^-1 s^-1, Km(dUMP) 3.1e-06 M, kcat/Km(dUMP) 1e+05 M^-1 s^-1, concentration(dUMP) 0 to 0.0001 M
  dUMP + 5,10-Methylenetetrahydrofolate => Dihydrofolate + dTMP; Km(5,10-Methylenetetrahydrofolate) 0.00017 M, concentration(dUMP) 0 to 0.0001 M, kcat/Km(dUMP) 1.2e+05 M^-1 s^-1, Km(dUMP) 2.4e-06 M, kcat/Km(5,10-Methylenetetrahydrofolate) 1700 M^-1 s^-1, concentration(5,10-Methylenetetrahydrofolate) 0 to 0.0003 M, kcat 0.29 s^-1
  dUMP + 5,10-Methylenetetrahydrofolate => Dihydrofolate + dTMP; Km(5,10-Methylenetetrahydrofolate) 0.00083 M, kcat/Km(5,10-Methylenetetrahydrofolate) 180 M^-1 s^-1, Km(dUMP) 2.5e-06 M, concentration(5,10-Methylenetetrahydrofolate) 0 to 0.0003 M, kcat 0.15 s^-1, kcat/Km(dUMP) 6e+04 M^-1 s^-1, concentration(dUMP) 0 to 0.0001 M
  5,10-Methylenetetrahydrofolate + dUMP => dTMP + Dihydrofolate; concentration(dUMP) 0 to 0.0001 M, concentration(5,10-Methylenetetrahydrofolate) 0 to 0.0003 M, kcat/Km(dUMP) 9.9e+04 M^-1 s^-1, kcat 0.12 s^-1, kcat/Km(5,10-Methylenetetrahydrofolate) 1400 M^-1 s^-1, Km(5,10-Methylenetetrahydrofolate) 8.5e-05 M, Km(dUMP) 1.2e-06 M
  dUMP + 5,10-Methylenetetrahydrofolate => Dihydrofolate + dTMP; Km(dUMP) 1.5e-06 M, kcat 0.05 s^-1, concentration(dUMP) 0 to 0.0001 M, concentration(5,10-Methylenetetrahydrofolate) 0 to 0.0003 M, kcat/Km(5,10-Methylenetetrahydrofolate) 170 M^-1 s^-1, Km(5,10-Methylenetetrahydrofolate) 0.0003 M, kcat/Km(dUMP) 3.4e+04 M^-1 s^-1
  5,10-Methylenetetrahydrofolate + dUMP => Dihydrofolate + dTMP; concentration(5,10-Methylenetetrahydrofolate) 0 to 0.0003 M, Km(dUMP) 1.5e-06 M, kcat 0.02 s^-1, kcat/Km(5,10-Methylenetetrahydrofolate) 150 M^-1 s^-1, concentration(dUMP) 0 to 0.0001 M, Km(5,10-Methylenetetrahydrofolate) 0.00013 M, kcat/Km(dUMP) 1.4e+04 M^-1 s^-1
  5,10-Methylenetetrahydrofolate + dUMP => Dihydrofolate + dTMP; Km(5,10-Methylenetetrahydrofolate) 0.00038 M, kcat/Km(5,10-Methylenetetrahydrofolate) 78 M^-1 s^-1, Km(dUMP) 5.6e-06 M, concentration(dUMP) 0 to 0.0001 M, kcat 0.03 s^-1, kcat/Km(dUMP) 5400 M^-1 s^-1, concentration(5,10-Methylenetetrahydrofolate) 0 to 0.0003 M
Lactobacillus casei: thymidylate synthase (EC 2.1.1.45), thyA (P00469). Source: Chemical synthesis of the thymidylate synthase gene (PMID 2153960).
  dUMP + 5,10-Methylenetetrahydrofolate => Dihydrofolate + dTMP; recombinant; pH 7.4, 25 °C; Vmax 5.5e-05 mol s^-1 g^-1, Km(5,10-Methylenetetrahydrofolate) 2.1e-05 M, Km(dUMP) 4.3e-06 M, kcat 2.7 s^-1
Lactobacillus casei: thymidylate synthase (EC 2.1.1.45), thyA (P00469). Source: Site-directed mutagenesis of arginine 179 of thymidylate synthase. A nonessential substrate-binding residue (PMID 2182628).
  5,10-Methylenetetrahydrofolate + dUMP => dTMP + Dihydrofolate; rate law Ordered Bi Bi; recombinant; pH 7.4, 25 °C; kcat/Km(dUMP) 2.9e+06 M^-1 s^-1, concentration(dUMP) 0.00075 M, concentration(5,10-Methylenetetrahydrofolate) 0.00038 to 0.00048 M, kcat 7.8 s^-1, Km(dUMP) 2.7e-06 M, kcat/Km(5,10-Methylenetetrahydrofolate) 3.9e+05 M^-1 s^-1, Km(5,10-Methylenetetrahydrofolate) 2e-05 M
  dUMP + 5,10-Methylenetetrahydrofolate => Dihydrofolate + dTMP; Km(5,10-Methylenetetrahydrofolate) 1.6e-05 M, Km(dUMP) 1.7e-05 M, concentration(5,10-Methylenetetrahydrofolate) 0.00038 to 0.00048 M, concentration(dUMP) 0.00075 M, kcat/Km(dUMP) 1.1e+05 M^-1 s^-1, kcat 1.9 s^-1, kcat/Km(5,10-Methylenetetrahydrofolate) 1.2e+05 M^-1 s^-1
  dUMP + 5,10-Methylenetetrahydrofolate => dTMP + Dihydrofolate; kcat 2 s^-1, concentration(dUMP) 0.00075 M, Km(5,10-Methylenetetrahydrofolate) 6.6e-05 M, Km(dUMP) 3.8e-05 M, kcat/Km(5,10-Methylenetetrahydrofolate) 3e+04 M^-1 s^-1, concentration(5,10-Methylenetetrahydrofolate) 0.00038 to 0.00048 M, kcat/Km(dUMP) 5e+04 M^-1 s^-1
  dUMP + 5,10-Methylenetetrahydrofolate => Dihydrofolate + dTMP; Km(dUMP) 6.9e-06 M, kcat/Km(dUMP) 2.8e+05 M^-1 s^-1, kcat/Km(5,10-Methylenetetrahydrofolate) 9e+04 M^-1 s^-1, kcat 1.9 s^-1, concentration(5,10-Methylenetetrahydrofolate) 0.00038 to 0.00048 M, Km(5,10-Methylenetetrahydrofolate) 2e-05 M, concentration(dUMP) 0.00075 M
  dUMP + 5,10-Methylenetetrahydrofolate => Dihydrofolate + dTMP; kcat/Km(dUMP) 4.6e+05 M^-1 s^-1, kcat 2.4 s^-1, kcat/Km(5,10-Methylenetetrahydrofolate) 1.2e+05 M^-1 s^-1, Km(dUMP) 5.2e-06 M, Km(5,10-Methylenetetrahydrofolate) 2e-05 M, concentration(5,10-Methylenetetrahydrofolate) 0.00038 to 0.00048 M, concentration(dUMP) 0.00075 M
Lactobacillus casei: thymidylate synthase (EC 2.1.1.45), thyA (P00469). Source: Partial restoration of activity to Lactobacillus casei thymidylate synthase following inactivation by domain deletion (PMID 8180187).
  dUMP + 5,10-Methylenetetrahydrofolate => Dihydrofolate + dTMP; concentration(5,10-Methylenetetrahydrofolate) 0.0006 to 0.025 M, concentration(Enzyme) 2e-06 M, Km(5,10-Methylenetetrahydrofolate) 0.00309 ± 0.00058 M, concentration(dUMP) 0.0002 M, kcat 0.011 ± 0.001 s^-1
  5,10-Methylenetetrahydrofolate + dUMP => Dihydrofolate + dTMP; concentration(dUMP) 2.5e-06 to 0.0003 M, concentration(Enzyme) 4e-06 M, kcat 0.011 ± 0.001 s^-1, Km(dUMP) 4.5e-05 ± 8e-06 M, concentration(5,10-Methylenetetrahydrofolate) 0.015 M
  dUMP + 5,10-Methylenetetrahydrofolate => dTMP + Dihydrofolate; concentration(dUMP) 0.0002 M, Km(5,10-Methylenetetrahydrofolate) 0.000772 ± 8.2e-05 M, concentration(Enzyme) 2.5e-07 M, concentration(5,10-Methylenetetrahydrofolate) 0.00015 to 0.0062 M, kcat 0.146 ± 0.004 s^-1
  5,10-Methylenetetrahydrofolate + dUMP => Dihydrofolate + dTMP; concentration(Enzyme) 4e-06 M, kcat 0.146 ± 0.004 s^-1, concentration(dUMP) 2.5e-06 to 0.0003 M, Km(dUMP) 8.9e-06 ± 8e-07 M, concentration(5,10-Methylenetetrahydrofolate) 0.003 M
  dUMP + 5,10-Methylenetetrahydrofolate => dTMP + Dihydrofolate; concentration(5,10-Methylenetetrahydrofolate) 0.0001 to 0.004 M, Km(5,10-Methylenetetrahydrofolate) 0.000481 ± 8.5e-05 M, concentration(Enzyme) 1e-07 M, concentration(dUMP) 0.0002 M, kcat 0.2 ± 0.005 s^-1
  dUMP + 5,10-Methylenetetrahydrofolate => dTMP + Dihydrofolate; kcat 0.2 ± 0.005 s^-1, Km(dUMP) 1.81e-05 ± 1.8e-06 M, concentration(Enzyme) 4e-06 M, concentration(5,10-Methylenetetrahydrofolate) 0.003 M, concentration(dUMP) 2.5e-06 to 0.0003 M
Lactobacillus casei: thymidylate synthase (EC 2.1.1.45), thyA (P00469). Source: Asparagine 229 in thymidylate synthase contributes to, but is not essential for, catalysis (PMID 8378336).
  dUMP + 5,10-Methylenetetrahydrofolate => Dihydrofolate + dTMP; rate law Sequential ordered Bi Bi; recombinant; pH 7.4; Km(dUMP) 5e-06 M, Km(5,10-Methylenetetrahydrofolate) 1e-05 M, concentration(5,10-Methylenetetrahydrofolate) 0.00015 M, kcat/Km(5,10-Methylenetetrahydrofolate) 3.6e+05 M^-1 s^-1, kcat/Km(dUMP) 7.2e+05 M^-1 s^-1, concentration(dUMP) 0.00015 M, kcat 3.6 s^-1
  dUMP + 5,10-Methylenetetrahydrofolate => dTMP + Dihydrofolate; kcat/Km(5,10-Methylenetetrahydrofolate) 6900 M^-1 s^-1, Km(5,10-Methylenetetrahydrofolate) 0.000173 M, concentration(dUMP) 0.0008 M, Km(dUMP) 0.000576 M, concentration(5,10-Methylenetetrahydrofolate) 0.00033 M, kcat 1.8 s^-1, kcat/Km(dUMP) 2100 M^-1 s^-1
  5,10-Methylenetetrahydrofolate + dUMP => dTMP + Dihydrofolate; Km(dUMP) 0.000223 M, concentration(dUMP) 0.0008 M, kcat/Km(dUMP) 4900 M^-1 s^-1, Km(5,10-Methylenetetrahydrofolate) 9e-05 M, concentration(5,10-Methylenetetrahydrofolate) 0.00033 M, kcat 1.4 s^-1, kcat/Km(5,10-Methylenetetrahydrofolate) 1.2e+04 M^-1 s^-1
  dUMP + 5,10-Methylenetetrahydrofolate => dTMP + Dihydrofolate; Km(5,10-Methylenetetrahydrofolate) 8.9e-05 M, kcat/Km(5,10-Methylenetetrahydrofolate) 1.2e+04 M^-1 s^-1, concentration(dUMP) 0.0008 M, concentration(5,10-Methylenetetrahydrofolate) 0.00033 M, kcat 1.3 s^-1, Km(dUMP) 0.000149 M, kcat/Km(dUMP) 7400 M^-1 s^-1
  dUMP + 5,10-Methylenetetrahydrofolate => dTMP + Dihydrofolate; kcat/Km(dUMP) 9500 M^-1 s^-1, kcat/Km(5,10-Methylenetetrahydrofolate) 1.5e+04 M^-1 s^-1, Km(5,10-Methylenetetrahydrofolate) 5.7e-05 M, kcat 0.95 s^-1, concentration(dUMP) 0.00015 M, Km(dUMP) 9.1e-05 M, concentration(5,10-Methylenetetrahydrofolate) 0.00015 M
  5,10-Methylenetetrahydrofolate + dUMP => dTMP + Dihydrofolate; Km(dUMP) 0.000154 M, kcat 0.71 s^-1, concentration(5,10-Methylenetetrahydrofolate) 0.00033 M, kcat/Km(dUMP) 4000 M^-1 s^-1, kcat/Km(5,10-Methylenetetrahydrofolate) 7400 M^-1 s^-1, concentration(dUMP) 0.0008 M, Km(5,10-Methylenetetrahydrofolate) 8.4e-05 M
  dUMP + 5,10-Methylenetetrahydrofolate => Dihydrofolate + dTMP; kcat/Km(dUMP) 1.3e+04 M^-1 s^-1, concentration(dUMP) 0.0008 M, concentration(5,10-Methylenetetrahydrofolate) 0.00033 M, kcat 0.23 s^-1, Km(5,10-Methylenetetrahydrofolate) 9.2e-05 M, kcat/Km(5,10-Methylenetetrahydrofolate) 2400 M^-1 s^-1, Km(dUMP) 1.7e-05 M
  dUMP + 5,10-Methylenetetrahydrofolate => Dihydrofolate + dTMP; kcat/Km(5,10-Methylenetetrahydrofolate) 1200 M^-1 s^-1, concentration(5,10-Methylenetetrahydrofolate) 0.00015 M, Km(5,10-Methylenetetrahydrofolate) 6.6e-05 M, kcat/Km(dUMP) 740 M^-1 s^-1, concentration(dUMP) 0.00015 M, Km(dUMP) 0.000104 M, kcat 0.084 s^-1
  dUMP + 5,10-Methylenetetrahydrofolate => dTMP + Dihydrofolate; kcat 0.03 s^-1, Km(5,10-Methylenetetrahydrofolate) 9.8e-05 M, kcat/Km(5,10-Methylenetetrahydrofolate) 290 M^-1 s^-1, concentration(dUMP) 0.0008 M, kcat/Km(dUMP) 1900 M^-1 s^-1, Km(dUMP) 1.5e-05 M, concentration(5,10-Methylenetetrahydrofolate) 0.00033 M
  5,10-Methylenetetrahydrofolate + dUMP => Dihydrofolate + dTMP; kcat 0.018 s^-1, concentration(dUMP) 0.00015 M, kcat/Km(5,10-Methylenetetrahydrofolate) 450 M^-1 s^-1, concentration(5,10-Methylenetetrahydrofolate) 0.00015 M, Km(5,10-Methylenetetrahydrofolate) 3.8e-05 M, Km(dUMP) 1.1e-05 M, kcat/Km(dUMP) 1500 M^-1 s^-1
  dUMP + 5,10-Methylenetetrahydrofolate => dTMP + Dihydrofolate; concentration(5,10-Methylenetetrahydrofolate) 0.00015 M, kcat/Km(dUMP) 240 M^-1 s^-1, concentration(dUMP) 0.00015 M, Km(5,10-Methylenetetrahydrofolate) 1.5e-05 M, Km(dUMP) 3.9e-05 M, kcat 0.011 s^-1, kcat/Km(5,10-Methylenetetrahydrofolate) 620 M^-1 s^-1
  5,10-Methylenetetrahydrofolate + dUMP => dTMP + Dihydrofolate; concentration(dUMP) 0.00015 M, Km(5,10-Methylenetetrahydrofolate) 9e-06 M, kcat/Km(5,10-Methylenetetrahydrofolate) 970 M^-1 s^-1, concentration(5,10-Methylenetetrahydrofolate) 0.00015 M, kcat 0.0093 s^-1, kcat/Km(dUMP) 620 M^-1 s^-1, Km(dUMP) 1.4e-05 M
  5,10-Methylenetetrahydrofolate + dUMP => Dihydrofolate + dTMP; Km(dUMP) 6.8e-06 M, concentration(5,10-Methylenetetrahydrofolate) 0.00015 M, kcat/Km(5,10-Methylenetetrahydrofolate) 410 M^-1 s^-1, kcat 0.0078 s^-1, Km(5,10-Methylenetetrahydrofolate) 1.9e-05 M, kcat/Km(dUMP) 1100 M^-1 s^-1, concentration(dUMP) 0.00015 M
  5,10-Methylenetetrahydrofolate + dUMP => Dihydrofolate + dTMP; kcat/Km(5,10-Methylenetetrahydrofolate) 54 M^-1 s^-1, kcat/Km(dUMP) 65 M^-1 s^-1, Km(5,10-Methylenetetrahydrofolate) 8e-05 M, concentration(dUMP) 0.0008 M, kcat 0.0045 s^-1, concentration(5,10-Methylenetetrahydrofolate) 0.00033 M, Km(dUMP) 6.6e-05 M
  dUMP + 5,10-Methylenetetrahydrofolate => Dihydrofolate + dTMP; Km(5,10-Methylenetetrahydrofolate) 3.5e-05 M, concentration(dUMP) 0.00015 M, Km(dUMP) 5e-05 M, concentration(5,10-Methylenetetrahydrofolate) 0.00015 M, kcat/Km(dUMP) 74 M^-1 s^-1, kcat 0.0041 s^-1, kcat/Km(5,10-Methylenetetrahydrofolate) 110 M^-1 s^-1
  dUMP + 5,10-Methylenetetrahydrofolate => dTMP + Dihydrofolate; concentration(5,10-Methylenetetrahydrofolate) 0.00015 M, kcat 0.0015 s^-1, concentration(dUMP) 0.00015 M